NgnM, O-methyltransferase (MITE MITE0000114; uniprot UPI00100556BE, genpept AXG22413.1)

Organism: Nocardia argentinensis
Cluster: nargenicin A1, nargenicin A1 (MIBiG BGC0002024)

Reaction 1: methylation. NgnM methylates the hydroxyl group at the 2-position of the macrolactone intermediate
  C/C1=C\[C@@H](C)[C@@H]([C@H](C)O)OC(=O)[C@@H](O)C[C@H]2C=C[C@@H]3C[C@H](O)[C@H](C)[C@H](O)[C@H]3[C@H]12 => CO[C@H]1C[C@H]2C=C[C@@H]3C[C@H](O)[C@H](C)[C@H](O)[C@H]3[C@@H]2C(C)=C[C@@H](C)[C@@H]([C@H](C)O)OC1=O [intermediate]
  reaction SMARTS: [#6:1]/[#6@@:2](-[#6@@:4]1-[#6@:27](\[#6:28])-[#6:26]=[#6:24](-[#6:25])/[#6@@:23]2-[#6@:11](-[#6:12]=[#6:13]/[#6@:14]3-[#6@:22]-2\[#6@@:20](/[#8:21])-[#6@@:18](/[#6:19])-[#6@@:16](/[#8:17])-[#6:15]-3)\[#6:10]-[#6@:8](\[#8:9])-[#6:6](=[#8:7])-[#8:5]\1)-[#8:3]>>[#6]-[#8:9]\[#6@@:8]1-[#6:6](=[#8:7])-[#8:5]\[#6@:4](-[#6@@:2](/[#8:3])-[#6:1])-[#6@:27](\[#6:28])-[#6:26]=[#6:24](-[#6:25])/[#6@@:23]2-[#6@:11](-[#6:12]=[#6:13]/[#6@:14]3-[#6@:22]-2\[#6@@:20](/[#8:21])-[#6@@:18](/[#6:19])-[#6@@:16](/[#8:17])-[#6:15]-3)\[#6:10]-1
  evidence: Knock-out studies; doi:10.1021/acschembio.9b01034

References: doi:10.1021/acschembio.9b01034